GLE1 mutation
KEGG variant 2733v1, Homo sapiens
Type: 
Gene: GLE1  GLE1 RNA export mediator

Variations:
* mutations; OmimVar: 603371

Networks:
* Amyotrophic lateral sclerosis (nt06464)

Diseases:
* Amyotrophic lateral sclerosis (ALS) (H00058)

References:
* Nousiainen HO et al. Mutations in mRNA export mediator GLE1 result in a fetal motoneuron disease. Nat Genet 40:155-7 (2008) PMID:18204449
* Mathis S et al. Genetics of amyotrophic lateral sclerosis: A review. J Neurol Sci 399:217-226 (2019) PMID:30870681
